SynGO synapse annotation of Rpl27a
GO-CAM causal activity model. Organism: Mus musculus.
Rationale: 18/5/2018 Pim rule: NAS_CPLX_1 rationale: Ribosomes are present in the axonal compartment (Fig.1, RL22 used as marker protein using the RiboTag mouse line; electron and fluorescence microscopy) and protein translation is shown to occur in this compartment (PMID:27321671). RL27A is a generally accepted constituent of the ribosome. No functions of RL27A are known independent from the ribosomal complex. Inference to term "translation (GO:0006412)" occurs_in "presynapse (GO:0098793)" is trivial. C_ref CC: SynGO ID #1681 ("presynaptic ribosome") P_inf CC: SynGO ID #3163 P_inf CC additional: - Bayes et al.(2012), PMID:23071613, TableS1, prep:psd - Distler et al.(2014), PMID:25211037, Table S1, prep:synapse Complex membership: RL27A protein is a fixed member of the 60S ribosomal subunit complex. - Shown in crystal structure (PMID:28138070, see Fig.1, name: uL15) - GO annotations to "structural constituent of ribosome (GO:0003735)" (ISO and IEA). Experimental description: "In-depth protein profiling of the postsynaptic density from mouse hippocampus using data-independent acquisition proteomics."
Gene products: Rpl27a

Annotated activities:
1. activity of Rpl27a [PMID 25211037]
   part of: translation at presynapse [PMID 25211037]